bisphenol A
Eisenia fetida, Comparative Toxicogenomics Database, MeSH C006780

Effects on cell and tissue processes:
- bisphenol A affects regulation of DNA-templated transcription, in Tissues (PMID 29275183)
